Relations of Homo sapiens MCTS1 in Comparative Toxicogenomics Database, through Pathway Commons
Pathway Commons computed the links between genes from records about chemicals. Many just mean that two genes share a chemical or a treatment in the cited papers.

MCTS1 has its state changed by OGA.
MCTS1 is affected by (+)-catechin [PMID 24763279]; (-)-epigallocatechin 3-gallate [PMID 22079256]; 1-chloro-2,4-dinitrobenzene [PMID 17374397]; 2-methylcholine [PMID 21179406]; 4-(ethoxymethylene)-2-phenyloxazol-5-one [PMID 17374397]; Arsenic Trioxide [PMID 20458559]; N-methyl-4-phenylpyridinium [PMID 24806433]; aristolochic acid A [PMID 33212167]; benzene [PMID 16188089]; benzo[a]pyrene [PMID 27901495]; bisphenol A [PMID 29275510]; cobalt dichloride [PMID 19376846]; copper(II) sulfate [PMID 19549813]; cyclosporin A [PMID 20106945]; disodium selenite [PMID 18175754]; doxorubicin [PMID 29803840]; enzyme inhibitor [PMID 23301498]; eugenol [PMID 17374397]; hydrogen peroxide [PMID 21179406]; isotretinoin [PMID 20436886]; ivermectin [PMID 32959892]; methotrexate [PMID 24449571]; ozone [PMID 35430440]; potassium chromate [PMID 22079256]; quercitrin [PMID 25193878].
MCTS1 is affected by ribonucleotide; sunitinib [PMID 31533062].